A drug

## Properties
  Formula: C6472H9998N1716O2017S46
  Exact mass: 145501.9677
  Mol weight: 145591.9115
  Type: Peptide Monoclonal antibody
  Sequence: (Heavy chain) QVQLVQSGAE VKKPGSSVKV SCKASGYTFS RYWMHWVRQA PGQGLEWMGH IDPSDSYTYY NQKFKGRVTI TADESTSTAY MELSSLRSED TAVYYCARWD YGNLLFEYWG QGTLVTVSSA STKGPSVFPL APSSKSTSGG TAALGCLVKD YFPEPVTVSW NSGALTSGVH TFPAVLQSSG LYSLSSVVTV PSSSLGTQTY ICNVNHKPSN TKVDKKVEPK SCDKTHTCPP CPAPEAAGAP SVFLFPPKPK DTLMISRTPE VTCVVVDVSH EDPEVKFNWY VDGVEVHNAK TKPREEQYNS TYRVVSVLTV LHQDWLNGKE YKCKVSNKAL PAPIEKTISK AKGQPREPQV YTLPPSREEM TKNQVSLTCL VKGFYPSDIA VEWESNGQPE NNYKTTPPVL DSDGSFFLYS KLTVDKSRWQ QGNVFSCSVM HEALHNHYTQ KSLSLSPG (Light chain) DIQMTQSPSS LSASVGDRVT ITCRTSQDIG NYLNWYQQKP GKAFKLLIYS TSRLHSGVPS RFSGSGSGTD FTLTISSLQP EDFATYYCQQ GIILPITFGG GTKVEIKRTV AAPSVFIFPP SDEQLKSGTA SVVCLLNNFY PREAKVQWKV DNALQSGNSQ ESVTEQDSKD STYSLSSTLT LSKADYEKHK VYACEVTHQG (Disulfide bridge: H22-H96, H146-H202, H222-L214, H228-H'228, H231-H'231, H263-H323, H369-H427, H'22-H'96, H'146-H'202, H'222-L'214, H'263-H'323, H'369-H'427, L23-L88, L134-L194, L'23-L'88, L'134-L'194)

## Efficacy
  Anti-inflammatory disease

## Targets
  IFNB

## Pathways of the targets
  Cytokine-cytokine receptor interaction (hsa04060)
  Toll-like receptor signaling pathway (hsa04620)
  NOD-like receptor signaling pathway (hsa04621)
  TNF signaling pathway (hsa04668)

This drug is Dazukibart (USAN).
KEGG drug D12464

## Classification
  Target-based classification of drugs > Cytokines and receptors > Cytokines > Interferons > IFNB

## Comment
  Treatment of dermatomyositis and systemic lupus erythematosus

## Cross-references
  CAS: 2639474-65-8
